Reactions and enzymes of one metabolic pathway
1. pyruvate + CoA + NADP+ = acetyl-CoA + CO2 + NADPH + H+
   enzyme: pyruvate dehydrogenase (NADP+) (EC 1.2.1.51)
   note: natural substrates
   ids: KEGG R00210; MetaCyc PYRUVATE-DEHYDROGENASE-NADP+-RXN; BRENDA BR29410
Gene names in square brackets are Swiss-Prot proteins with that EC number.

Pathway: pyruvate decarboxylation to acetyl CoA II (MetaCyc pathway; reactions matched in BKMS-react)